# Resiniferonol
KEGG compound C09178

Properties:
- Formula: C20H28O6
- Exact mass: 364.1886
- Mol weight: 364.43

Classification:
- Phytochemical compounds > Terpenoids > Diterpenoids (C20) > Tiglianes

Cross-references:
- CAS: 57444-60-7
- PubChem: 11370
- KNApSAcK: C00003477
- NIKKAJI: J563.453I
